Simplified scheme of the cellular metabolism pathways important for AML pathophysiology
Metabolic Plasticity of Acute Myeloid Leukemia. Johanna Kreitz, et al. Cells. 2019 Aug;8(8):805. PMC6721808, F1

Simplified scheme of the cellular metabolism pathways important for AML pathophysiology. Names in colored boxes indicate major metabolic pathways. Oxidation of glucose in the course of glycolysis (orange box) generates carbon intermediates that can be metabolized in the pentose-phosphate-pathway (PPP, dark red box) and one-carbon metabolism (1C, blue box), both generating substrates for nucleotide biosynthesis. Parts of PPP as well as reactions catalyzed by IDH and malic enzymes are the main producer of cytosolic NADPH. Enzymatic degradation of fructose by fructolysis (yellow box) provides carbon intermediates for the glycolytic pathway as well as substrates for lipid synthesis. Acetyl-CoA, generated by glycolysis, fructolysis or fatty acid β-oxidation (green box), is the starting point for the mitochondrial tricarboxylic acid cycle (TCA, purple circle), which is essential to ensure oxidative phosphorylation (OXPHOS, red box). Acetyl-CoA is used for the condensation reaction of oxaloacetate to citrate. Citrate can be further processed to generate cytosolic acetyl-CoA for fatty acid synthesis (grey box). Furthermore, TCA cycle intermediates, e.g., oxaloacetate, are linked to the urea cycle, an important arginine source. In contrast, anaplerotic reactions, such as glutaminolysis (dark blue box), replenish the TCA cycle. Additionally, glutaminolysis is important for the synthesis of glutathione, a major player in maintaining cellular redox homeostasis. The exchange of glutamine to branched chain amino acids (especially leucine) is known to be a main activator of mammalian target of rapamycin complex 1 (mTORC1) signaling, directly linking metabolites to anabolic growth programs resulting in nucleotide, lipid and, in particular, protein synthesis. Single arrows indicate preferred direction of reactions of the main pathways, while multiple arrows indicate multiple reaction steps. Abbreviations: 1C; one carbon; 2-HG, 2-hydroxyglutarate; 3-PG, 3-phosphoglyceric acid; α-KG, alpha ketoglutarate; AMP, adenosine monophosphate; ATP, adenosine triphosphate; BCAA, branched chain amino acids; CoA, coenzyme A; CPT, carnitine palmitoyl transferase; DHAP, dihydroxyacetone phosphate; FA, fatty acid; GAP, glyceraldehyde-3-phosphate; GLUT, glucose/fructose transporter family; mTOR, mammalian target of rapamycin; NADPH, nicotinamide adenine dinucleotide phosphate; OA, oxaloacetate; OXPHOS, oxidative phosphorylation; -P, -phosphate; PEP, phosphoenolpyruvate; PPP, pentose-phosphate pathway; SLC, solute carrier family; TCA, tricarboxylic acid; THF, tetrahydrofolate. Circled numbers refer to metabolic response determinants in AML that are discussed in the Conclusion section.

Text mining of the figure suggests these Homo sapiens genes: SLC7A5, MTOR, C2
